Reaction: 1-18:2(9Z,12Z)-2-lysophosphatidylcholine + Triacylglycerol (18:1(9Z)/16:1(9Z)/18:1(9Z)) = Phosphatidylcholine(18:2(9Z,12Z)/18:1(9Z)) + 1,2-Diacyl-sn-glycerol (1-(9Z)-octadecenoyl,2-(9Z)-hexadecenoyl, 18:1(9Z)/16:1(9Z))
Not balanced or not checked.
Compounds:
- 1-18:2(9Z,12Z)-2-lysophosphatidylcholine (MNXM1091653; biggM:1agpc182)
- Triacylglycerol (18:1(9Z)/16:1(9Z)/18:1(9Z)) (MNXM1094217; biggM:tag1819Z1619Z1819Z)
- Phosphatidylcholine(18:2(9Z,12Z)/18:1(9Z)) (MNXM1093782; biggM:pc182n61819Z)
- 1,2-Diacyl-sn-glycerol (1-(9Z)-octadecenoyl,2-(9Z)-hexadecenoyl, 18:1(9Z)/16:1(9Z)) (MNXM147343; biggM:12dgr1819Z1619Z)

The same reaction in each source database:
- BiGG: 1-18:2(9Z,12Z)-2-lysophosphatidylcholine + Triacylglycerol (18:1(9Z)/16:1(9Z)/18:1(9Z)) = 1,2-Diacyl-sn-glycerol (1-(9Z)-octadecenoyl,2-(9Z)-hexadecenoyl, 18:1(9Z)/16:1(9Z)) + Phosphatidylcholine(18:2(9Z,12Z)/18:1(9Z))

Names: Phospholipid: diacylglycerol acyltransferase (18:1(9Z)/16:1(9Z)/18:1(9Z))

Source identifiers: BiGG PLDAGAT_OLE_HDE_OLE_PC_8_c
MetaNetX MNXR161827
